Ortholog: transcription factor Spi-B
KEGG ortholog K09439
Symbol: SPIB

## Functional classification
- KEGG Orthology (KO) > Brite Hierarchies > Protein families: genetic information processing > Transcription factors
- Transcription factors > Eukaryotic type > Helix-turn-helix > Tryptophan clusters Ets-type

## Genes in model organisms
- Homo sapiens (human): SPIB
- Mus musculus (house mouse): Spib
- Rattus norvegicus (rat): Spib

## References
- Ray D et al. Characterization of Spi-B, a transcription factor related to the putative oncoprotein Spi-1/PU.1. Mol Cell Biol 12:4297-304 (1992) PMID:1406622
